Caption: Embryonic development and organization structure of TE/SJ/ mesenchymal tissue system. Mesenchymal tissue system consists of mesodermal-derived all kinds of cells (Flk+Lin-/KLF4+GMNN+) from postembryonic subtotipotent stem cells to functional cells in different stages of the embryonic development. In mammals, the intraembryonic coelom is a fluid-filled cavity with the somatic and the visceral mesoderm layers, which then forms TE/SJ/mesenchymal tissue system. Meanwhile, TE/SJ/mesenchymal tissue system constitutes the source of major organs and is the connecting pathway between them. It is involved in the proliferation and differentiation of stem cells, tissue regeneration, and functional reconstruction. It also participates in human immune surveillance, cellular senescence and tissue metabolic.
Paper: MiR-1292 Targets FZD4 to Regulate Senescence and Osteogenic Differentiation of Stem Cells in TE/SJ/Mesenchymal Tissue System via the Wnt/β-catenin Pathway. Junfen Fan, et al. Aging Dis. 2018 Dec;9(6):1103-1121. PMC6284756, F10
Pathway figure: Embryonic development and organization structure of TE/SJ/ mesenchymal tissue system
